A KEGG ortholog group

Diseases
  Atrial septal defect (H00546)

Functional classification
  KEGG Orthology (KO) > Brite Hierarchies > Protein families: metabolism > Peptidases and inhibitors
  Peptidases and inhibitors > Metallo peptidases > Family M12: astacin/adamalysin family

Name of this ortholog: tolloid-like protein 1
KEGG ortholog K09608
Symbol: TLL1
EC: 3.4.24.-

Genes in model organisms
  Homo sapiens (human): TLL1
  Mus musculus (house mouse): Tll1
  Rattus norvegicus (rat): Tll1
  Danio rerio (zebrafish): tll1

References
  Blader P et al. Cleavage of the BMP-4 antagonist chordin by zebrafish tolloid. Science 278:1937-40 (1997) PMID:9395394
  Clark TG et al. The mammalian Tolloid-like 1 gene, Tll1, is necessary for normal septation and positioning of the heart. Development 126:2631-42 (1999)
